Pathway figure: Hexokinases link DJ-1 to the PINK1/parkin pathway
Paper: Hexokinases link DJ-1 to the PINK1/parkin pathway. David N. Hauser, et al. Mol Neurodegener. 2017;12:70. PMC5622528, F9
Candidate Homo sapiens genes, from OCR of the figure and alias matching: IGF1R, IRS1, PDK1, PTEN, GSK3B, HK2, HK1

Caption: The hexokinases link DJ-1 to the PINK1/parkin pathway. a Normal signaling through the PI3K/AKT pathway. DJ-1 negatively regulates PTEN which promotes signal transduction to AKT. b PI3K/AKT signaling in the absence of DJ-1. Without negative regulation by DJ-1, PTEN inhibits signaling to AKT. c The effect of the loss of DJ-1 on PI3K/AKT/GSK-3β combined with the hallmarks of aging (e.g. deregulated nutrient sensing and mitochondrial dysfunction) leads to the buildup of HK1 in the cytosol and activation of the polyol pathway in the brains of aged rodents. d Promoting the dissociation of hexokinases from VDAC, inhibiting AKT, and decreasing hexokinase mRNA all inhibit parkin translocation to depolarized mitochondria in immortalized cells. For details regarding HK1/2 shRNA and other AKT inhibitors aside from MK2206, please see []
